MNXR118198: glucuronosyltransferase

Reaction: UDP + mycophenolic acid O-acyl-beta-D-glucuronide = UDP-alpha-D-glucuronate + mycophenolate
Mass and charge balanced.
EC numbers: 2.4.1.17 (glucuronosyltransferase)

The same reaction in each source database:
- MetaCyc RXN-13607: UDP-alpha-D-glucuronate + mycophenolate => mycophenolic acid O-acyl-glucuronide + UDP
- Rhea 63700: mycophenolate + UDP-alpha-D-glucuronate = mycophenolic acid O-acyl-beta-D-glucuronide + UDP
- ModelSEED rxn46064: H+ + UDPglucuronate + Mycophenolate = UDP + Mycophenolic acid O-acyl-glucuronide
